Ortholog: two-component system, OmpR family, Ni(II)-responsive and/or redox-responsive regulator NrsR
KEGG ortholog K11330
Symbol: nrsR, rppA

[Pathways]
* Two-component system (map02020)

[Genes in model organisms]
* Synechocystis sp. PCC 6803: sll0797
